Curated chemical-gene interactions, Comparative Toxicogenomics Database
Organism: Danio rerio

The compound results in decreased expression of mRNA:
- cacna1sb, cox6b1, kcnj10a, kcnk13a (PMID 29596928)

The compound results in increased expression of mRNA:
- chrna4b, myl4 (PMID 29596928)

Compound: 2-aminothiazole-methoxyimino acetic acid (MeSH C085977)
